N-acetyl-4-benzoquinoneimine
Homo sapiens, Comparative Toxicogenomics Database, MeSH C028473

N-acetyl-4-benzoquinoneimine results in increased expression of mRNA:
- ACTA2, BMP2, COL1A1, COL1A2, COL3A1, MMP2, TGFB1, TIMP1 (PMID 28286204)

N-acetyl-4-benzoquinoneimine results in increased phosphorylation of protein:
- MAPK1, MAPK3 (PMID 28286204)

N-acetyl-4-benzoquinoneimine results in increased expression of protein:
- ACTA2 (PMID 29355602)

N-acetyl-4-benzoquinoneimine results in decreased activity of protein:
- TOP2A (PMID 15035644)

N-acetyl-4-benzoquinoneimine results in increased activity of protein:
- TRPA1 (PMID 20720158)

Interactions in context:
- andrographolide inhibits the reaction [N-acetyl-4-benzoquinoneimine results in increased expression of ACTA2 mRNA] (PMID 29355602)
- andrographolide inhibits the reaction [N-acetyl-4-benzoquinoneimine results in increased expression of ACTA2 protein] (PMID 29355602)
- ADARB2 gene SNP affects the susceptibility to N-acetyl-4-benzoquinoneimine (PMID 21177773)
- ALCAM gene SNP affects the susceptibility to N-acetyl-4-benzoquinoneimine (PMID 21177773)
- ALDH1A3 gene SNP affects the susceptibility to N-acetyl-4-benzoquinoneimine (PMID 21177773)
- BPNT2 gene SNP affects the susceptibility to N-acetyl-4-benzoquinoneimine (PMID 21177773)
- C3ORF38 gene SNP affects the susceptibility to N-acetyl-4-benzoquinoneimine (PMID 21177773)
- CACNA1H gene SNP affects the susceptibility to N-acetyl-4-benzoquinoneimine (PMID 21177773)
- CALD1 gene SNP affects the susceptibility to N-acetyl-4-benzoquinoneimine (PMID 21177773)
- CCDC25 gene SNP affects the susceptibility to N-acetyl-4-benzoquinoneimine (PMID 21177773)
- CD9 gene SNP affects the susceptibility to N-acetyl-4-benzoquinoneimine (PMID 21177773)
- CEP44 gene SNP affects the susceptibility to N-acetyl-4-benzoquinoneimine (PMID 21177773)
- CNR1 gene SNP affects the susceptibility to N-acetyl-4-benzoquinoneimine (PMID 21177773)
- andrographolide inhibits the reaction [N-acetyl-4-benzoquinoneimine results in increased expression of COL1A1 mRNA] (PMID 29355602)
- andrographolide inhibits the reaction [N-acetyl-4-benzoquinoneimine results in increased expression of COL3A1 mRNA] (PMID 29355602)
- CPA6 gene SNP affects the susceptibility to N-acetyl-4-benzoquinoneimine (PMID 21177773)
- CST5 gene SNP affects the susceptibility to N-acetyl-4-benzoquinoneimine (PMID 21177773)
- CYP1A2 protein results in increased abundance of N-acetyl-4-benzoquinoneimine (PMID 24661219)
- CYP2D6 protein results in increased abundance of N-acetyl-4-benzoquinoneimine (PMID 24661219)
- CYP2E1 protein results in increased abundance of N-acetyl-4-benzoquinoneimine (PMID 24661219)
- CYP2E1 results in increased chemical synthesis of N-acetyl-4-benzoquinoneimine (PMID 20566340)
- CYP3A4 protein results in increased abundance of N-acetyl-4-benzoquinoneimine (PMID 24661219)
- DMRT1 gene SNP affects the susceptibility to N-acetyl-4-benzoquinoneimine (PMID 21177773)
- DNTTIP1 gene SNP affects the susceptibility to N-acetyl-4-benzoquinoneimine (PMID 21177773)
- DSC3 gene SNP affects the susceptibility to N-acetyl-4-benzoquinoneimine (PMID 21177773)
- ETNK2 gene SNP affects the susceptibility to N-acetyl-4-benzoquinoneimine (PMID 21177773)
- FBXO39 gene SNP affects the susceptibility to N-acetyl-4-benzoquinoneimine (PMID 21177773)
- FRK gene SNP affects the susceptibility to N-acetyl-4-benzoquinoneimine (PMID 21177773)
- FTH1P5 gene SNP affects the susceptibility to N-acetyl-4-benzoquinoneimine (PMID 21177773)
- GSTP1 protein polymorphism affects the metabolism of N-acetyl-4-benzoquinoneimine metabolite (PMID 24185126)
- GSTP1 protein results in increased glutathionylation of N-acetyl-4-benzoquinoneimine (PMID 24552538)
- GSTP1 protein results in increased metabolism of N-acetyl-4-benzoquinoneimine (PMID 24185126)
- NQO1 protein inhibits the reaction [GSTP1 protein results in increased glutathionylation of N-acetyl-4-benzoquinoneimine] (PMID 24552538)
- HDAC4 gene SNP affects the susceptibility to N-acetyl-4-benzoquinoneimine (PMID 21177773)
- HID1 gene SNP affects the susceptibility to N-acetyl-4-benzoquinoneimine (PMID 21177773)
- IL23R gene SNP affects the susceptibility to N-acetyl-4-benzoquinoneimine (PMID 21177773)
- KCNJ3 gene SNP affects the susceptibility to N-acetyl-4-benzoquinoneimine (PMID 21177773)
- KCNU1 gene SNP affects the susceptibility to N-acetyl-4-benzoquinoneimine (PMID 21177773)
- LAMA4 gene SNP affects the susceptibility to N-acetyl-4-benzoquinoneimine (PMID 21177773)
- LMX1A gene SNP affects the susceptibility to N-acetyl-4-benzoquinoneimine (PMID 21177773)
- MAGI2 gene SNP affects the susceptibility to N-acetyl-4-benzoquinoneimine (PMID 21177773)
- MCTP1 gene SNP affects the susceptibility to N-acetyl-4-benzoquinoneimine (PMID 21177773)
- MIR135A2 gene SNP affects the susceptibility to N-acetyl-4-benzoquinoneimine (PMID 21177773)
- MTUS2 gene SNP affects the susceptibility to N-acetyl-4-benzoquinoneimine (PMID 21177773)
- NEB gene SNP affects the susceptibility to N-acetyl-4-benzoquinoneimine (PMID 21177773)
- NHLRC3 gene SNP affects the susceptibility to N-acetyl-4-benzoquinoneimine (PMID 21177773)
- NQO1 protein results in increased reduction of N-acetyl-4-benzoquinoneimine (PMID 17188792)
- NQO2 protein results in increased reduction of and results in decreased glutathionylation of N-acetyl-4-benzoquinoneimine (PMID 29281794)
- Tacrine inhibits the reaction [NQO2 protein results in increased reduction of N-acetyl-4-benzoquinoneimine] (PMID 29281794)
- NUFIP1P1 gene SNP affects the susceptibility to N-acetyl-4-benzoquinoneimine (PMID 21177773)
- PCBD2 gene SNP affects the susceptibility to N-acetyl-4-benzoquinoneimine (PMID 21177773)
- PVT1 gene SNP affects the susceptibility to N-acetyl-4-benzoquinoneimine (PMID 21177773)
- RAB3IL1 gene SNP affects the susceptibility to N-acetyl-4-benzoquinoneimine (PMID 21177773)
- RAP1GAP2 gene SNP affects the susceptibility to N-acetyl-4-benzoquinoneimine (PMID 21177773)
- RPS17P2 gene SNP affects the susceptibility to N-acetyl-4-benzoquinoneimine (PMID 21177773)
- RPS17P5 gene SNP affects the susceptibility to N-acetyl-4-benzoquinoneimine (PMID 21177773)
- SLC39A11 gene SNP affects the susceptibility to N-acetyl-4-benzoquinoneimine (PMID 21177773)
- SLC60A1 gene SNP affects the susceptibility to N-acetyl-4-benzoquinoneimine (PMID 21177773)
- SLIT2 gene SNP affects the susceptibility to N-acetyl-4-benzoquinoneimine (PMID 21177773)
- SNX16 gene SNP affects the susceptibility to N-acetyl-4-benzoquinoneimine (PMID 21177773)
- SPAG16 gene SNP affects the susceptibility to N-acetyl-4-benzoquinoneimine (PMID 21177773)
- STAB1 gene SNP affects the susceptibility to N-acetyl-4-benzoquinoneimine (PMID 21177773)
- SYNE3 gene SNP affects the susceptibility to N-acetyl-4-benzoquinoneimine (PMID 21177773)
- TMPRSS2 gene SNP affects the susceptibility to N-acetyl-4-benzoquinoneimine (PMID 21177773)
- TPD52L1 gene SNP affects the susceptibility to N-acetyl-4-benzoquinoneimine (PMID 21177773)
- 2-(1,3-dimethyl-2,6-dioxo-1,2,3,6-tetrahydro-7H-purin-7-yl)-N-(4-isopropylphenyl)acetamide inhibits the reaction [N-acetyl-4-benzoquinoneimine results in increased activity of TRPA1 protein] (PMID 20720158)
- UBASH3A gene SNP affects the susceptibility to N-acetyl-4-benzoquinoneimine (PMID 21177773)
- UBE2E2 gene SNP affects the susceptibility to N-acetyl-4-benzoquinoneimine (PMID 21177773)
- VWC2 gene SNP affects the susceptibility to N-acetyl-4-benzoquinoneimine (PMID 21177773)
- WFDC3 gene SNP affects the susceptibility to N-acetyl-4-benzoquinoneimine (PMID 21177773)

Effects on cell and tissue processes:
- [Ethanol co-treated with N-acetyl-4-benzoquinoneimine] results in increased apoptotic process, in Hepatocytes, Cells, Cultured (PMID 12106828)
- caffeic acid inhibits the reaction [N-acetyl-4-benzoquinoneimine results in increased cell death], in Hepatocytes, Cell Line, Transformed (PMID 27720869)
- caffeic acid inhibits the reaction [N-acetyl-4-benzoquinoneimine results in increased cell death], in Hep G2 Cells (PMID 27720869)
- N-acetyl-4-benzoquinoneimine results in increased cell death, in Hepatocytes, Cell Line, Transformed (PMID 27720869)
- N-acetyl-4-benzoquinoneimine results in increased cell death, in Hep G2 Cells (PMID 27720869)
- caffeic acid inhibits the reaction [N-acetyl-4-benzoquinoneimine results in decreased cell population proliferation], in Hepatocytes, Cell Line, Transformed (PMID 27720869)
- caffeic acid inhibits the reaction [N-acetyl-4-benzoquinoneimine results in decreased cell population proliferation], in Hep G2 Cells (PMID 27720869)
- N-acetyl-4-benzoquinoneimine results in decreased cell population proliferation, in Hepatocytes, Cell Line, Transformed (PMID 27720869)
- N-acetyl-4-benzoquinoneimine results in decreased cell population proliferation, in Hep G2 Cells (PMID 27720869)
- N-acetyl-4-benzoquinoneimine results in increased nucleic acid phosphodiester bond hydrolysis, in T-Lymphocytes, Cell Line, Tumor (PMID 15035644)
- Chlorogenic Acid inhibits the reaction [N-acetyl-4-benzoquinoneimine results in increased positive regulation of cell death], in Liver, Hepatocytes, Cell Line (PMID 29136249)
- N-acetyl-4-benzoquinoneimine results in increased positive regulation of cell death, in Liver, Hepatocytes, Cell Line (PMID 29136249)
